Arc: innate immunity interactions
Curated in InnateDB. Organism: Mus musculus.

- Egr2 interacts with Arc (physical association; Arc dna). chromatin immunoprecipitation assay, CD4-positive helper T cell, lymphoid tissue, PMID 23548837